# somatic embryogenesis receptor kinase 4
KEGG ortholog K13417
Symbol: SERK4, BKK1
EC: 2.7.10.1, 2.7.11.1

Pathways
  Plant-pathogen interaction (map04626)

Functional classification
  KEGG Orthology (KO) > Brite Hierarchies > Protein families: metabolism > Protein kinases
  Enzymes > 2. Transferases > 2.7  Transferring phosphorus-containing groups > 2.7.10  Protein-tyrosine kinases > 2.7.10.1  receptor protein-tyrosine kinase
  Enzymes > 2. Transferases > 2.7  Transferring phosphorus-containing groups > 2.7.11  Protein-serine/threonine kinases > 2.7.11.1  non-specific serine/threonine protein kinase
  Protein kinases > Serine/threonine kinases: TKL group > IRAK family

Genes in model organisms
  Arabidopsis thaliana (thale cress): SERK4

References
  Zipfel C. Pattern-recognition receptors in plant innate immunity. Curr Opin Immunol 20:10-6 (2008) doi:10.1016/j.coi.2007.11.003
